DHX35 (DEAH (Asp-Glu-Ala-His) box polypeptide 35)
Signalling relations curated in SPIKE. Organism: Homo sapiens.

Interacts with: CTBP2 (IP) [PMID 16713569]; ACO2 (IP) [PMID 16713569]